MNXR181013: anthocyanidin reductase

Reaction: 2 NADH + Ephdine + 3 H(+) = (-)-epigallocatechin + 2 NAD(+)
Mass and charge balanced.
Compounds:
- NADH (MNXM10; chebi:57945), C21H27N7O14P2, charge -2, SMILES NC(=O)C1=CN([C@@H]2O[C@H](COP(=O)([O-])OP(=O)([O-])OC[C@H]3O[C@@H](N4C=NC5=C4N=CN=C5N)[C@H](O)[C@@H]3O)[C@@H](O)[C@H]2O)C=CC1
- Ephdine (MNXM1369089; seedM:cpd03505), C15H9O7, charge -1, SMILES O=C1C=C([O-])C=C2OC(C3=CC(O)=C(O)C(O)=C3)C(=O)C=C12
- H(+) (MNXM1; mnx:PROTON), H, charge 1, SMILES [H+]
- (-)-epigallocatechin (MNXM6489; chebi:42255), C15H14O7, charge 0, SMILES OC1=CC2=C(C[C@@H](O)[C@@H](C3=CC(O)=C(O)C(O)=C3)O2)C(O)=C1
- NAD(+) (MNXM8; chebi:57540), C21H26N7O14P2, charge -1, SMILES NC(=O)C1=CC=C[N+]([C@@H]2O[C@H](COP(=O)([O-])OP(=O)([O-])OC[C@H]3O[C@@H](N4C=NC5=C4N=CN=C5N)[C@H](O)[C@@H]3O)[C@@H](O)[C@H]2O)=C1
EC numbers: 1.3.1.77 (anthocyanidin reductase [(2R,3R)-flavan-3-ol-forming])

The same reaction in each source database:
- ModelSEED rxn35644 (anthocyanidin reductase; 1.3.1.77-RXN.c.metaexp.CPD-10411_CPD-7090_NAD_NADH; AtANR; MtANR; flavan-3-ol:NAD(P)+ oxidoreductase): 2 NAD + (-)-Epigallocatechin = 2 NADH + 3 H+ + Ephdine
